Reaction: 1-naphthaleneacetate + H2O = acetate + 1-naphthol
Mass and charge balanced.
Compounds:
- 1-naphthaleneacetate (MNXM150077; chebi:156230), C12H9O2, charge -1, SMILES O=C([O-])CC1=CC=CC2=CC=CC=C21
- H2O (WATER; mnx:WATER), H2O, charge 0, SMILES [H]O[H]
- acetate (MNXM26; chebi:30089), C2H3O2, charge -1, SMILES CC(=O)[O-]
- 1-naphthol (MNXM4238; chebi:10319), C10H8O, charge 0, SMILES OC1=C2C=CC=CC2=CC=C1

The same reaction in each source database:
- SABIO-RK: H2O + 1-Naphthylacetic acid = Acetate + alpha-Naphthol

Names: carboxylesterase; S-formylglutathione hydrolase
EC numbers: 3.1.1.1 (carboxylesterase); 3.1.2.12 (S-formylglutathione hydrolase)
Source identifiers: SABIO-RK 9743
MetaNetX MNXR133958
